EC 7.4.2.10: ABC-type glutathione transporter (BRENDA)

Protein:
- Homo sapiens, Saccharomyces cerevisiae, Saccharomyces cerevisiae DTY7, Arabidopsis thaliana [Vaidya 2011, Dygas 1998, Klein 2002, Tommasini 1998, Srinivasan 2014]
- cultivars desi and kabuli; Cicer arietinum [Basu 2019]
- gsiA (P75796), gsiB (P75797), gsiC (P75798), gsiD (P75799); Escherichia coli [Moussatova 2008]
- gsiA (Q8ZQM4); Salmonella enterica subsp. enterica serovar Typhimurium, Salmonella enterica subsp. enterica serovar Typhimurium ATCC 700720, Salmonella enterica subsp. enterica serovar Typhimurium SGSC1412 [Wang 2017]

Natural substrates and products:
- ATP + H2O + glutathione-[glutathione-binding protein][side 1] -> ADP + phosphate + glutathione[side 2] + [glutathione-binding protein][side 1]; Escherichia coli, Saccharomyces cerevisiae, Saccharomyces cerevisiae DTY7, Arabidopsis thaliana, Cicer arietinum, Salmonella enterica subsp. enterica serovar Typhimurium, Salmonella enterica subsp. enterica serovar Typhimurium SGSC1412, Salmonella enterica subsp. enterica serovar Typhimurium ATCC 700720 [Moussatova 2008, Klein 2002, Tommasini 1998, Basu 2019, Srinivasan 2014, Wang 2017]
- ATP + H2O -> ADP + phosphate; Salmonella enterica subsp. enterica serovar Typhimurium, Salmonella enterica subsp. enterica serovar Typhimurium SGSC1412, Salmonella enterica subsp. enterica serovar Typhimurium ATCC 700720 [Wang 2017]

Substrates and products:
- enzyme GsiA can interact with the transmembrane proteins GsiC and GsiD. GsiA does not interact with GsiB; Salmonella enterica subsp. enterica serovar Typhimurium, Salmonella enterica subsp. enterica serovar Typhimurium SGSC1412, Salmonella enterica subsp. enterica serovar Typhimurium ATCC 700720 [Wang 2017]
- the enzyme has glutathione-conjugate and chlorophyll catabolite transport activity; Arabidopsis thaliana [Tommasini 1998]
- AMP-PNP + H2O + S-2,4-dinitrobenzeneglutathione[side1] -> ? (12.9% activity compared to ATP); Saccharomyces cerevisiae, Saccharomyces cerevisiae DTY7 [Klein 2002]
- ATP + H2O + 2,4-dinitrophenyl-S-glutathione[side1] -> ADP + phosphate + glutathione[side2] + 2,4-dinitrophenol[side1]; Homo sapiens [Vaidya 2011]
- ATP + H2O + glutathione disulfide[side1] -> ?; Cicer arietinum [Basu 2019]
- ATP + H2O + glutathione-[trans-4-hydroxy-2-nonenal][side 1] -> ADP + phosphate + glutathione[side 2] + [trans-4-hydroxy-2-nonenal][side 1]; Homo sapiens [Dygas 1998]
- ATP + H2O + S-(2,4-dinitrobenzene)-glutathione[side1] -> ADP + phosphate + glutathione[side 2] + 2,4-dinitrophenol; Arabidopsis thaliana [Tommasini 1998]
- ATP + H2O + S-(2,4-dinitrophenyl)glutathione[side 1] -> ADP + phosphate + glutathione[side 2] + 2,4-dinitrophenol[side 1]; Cicer arietinum [Basu 2019]
- ATP + H2O + S-(2,4-dinitrophenyl)glutathione[side1] -> ADP + phosphate + glutathione[side 2] + 2,4-dinitrophenol[side 1]; Homo sapiens [Dygas 1998]
- ATP + H2O + S-2,4-dinitrobenzeneglutathione[side1] -> ADP + phosphate + glutathione[side 2] + 2,4-dinitrobenzene[side1] (100% activity); Saccharomyces cerevisiae, Saccharomyces cerevisiae DTY7 [Klein 2002]
- ATP + H2O -> ADP + phosphate (ATPase activity of GsiA is determined by measuring NADH oxidation through recording the decrease of absorbance at 465 nm. The reaction is carried out in 50 mM Tris/HCl pH 8.0, 300 mM NaCl, and 5% v/v glycerol, containing 800 nM GsiA, 5 mM MgCl2, BSA (0.1 mg/ml), lactate dehydrogenase (0.1 units/ml), 4 mM phospho(enol) pyruvic acid, pyruvate kinase (6 units/ml), 0.32 mM beta-nicotinamide adenine dinucleotide, and reduced dipotassium. The reaction is initiated by adding 1 mM ATP); Salmonella enterica subsp. enterica serovar Typhimurium, Salmonella enterica subsp. enterica serovar Typhimurium SGSC1412, Salmonella enterica subsp. enterica serovar Typhimurium ATCC 700720 [Wang 2017]
- GTP + H2O + S-2,4-dinitrobenzeneglutathione[side1] -> GDP + phosphate + glutathione[side 2] + 2,4-dinitrobenzene[side1] (70.7% activity compared to ATP); Saccharomyces cerevisiae, Saccharomyces cerevisiae DTY7 [Klein 2002]

Cofactors:
- ATP (dependent on); Saccharomyces cerevisiae [Klein 2002]

Metals and ions:
- Mg2+ (2 mM used in assay conditions); Homo sapiens [Dygas 1998]
- Mg2+ (required); Salmonella enterica subsp. enterica serovar Typhimurium [Wang 2017]
- Mg2+ (required in form of MgATP); Saccharomyces cerevisiae [Klein 2002]

Activators (+):
- NH3 (114% activity at 5 mM); Arabidopsis thaliana [Tommasini 1998]

Inhibitors (-):
- not inhibited by bafilomycin A1; Saccharomyces cerevisiae [Klein 2002]
- not inhibited by bafilomycin and GSH; Arabidopsis thaliana [Tommasini 1998]
- decyl-glutathione (2% residual activity at 0.1 mM); Arabidopsis thaliana [Tommasini 1998]
- glibenclamide (19.5% residual activity at 0.15 mM); Saccharomyces cerevisiae [Klein 2002]
- glutathione-[trans-4-hydroxy-2-nonenal] (competitive inhibition with respect to S-(2,4-dinitrophenyl)glutathione); Homo sapiens [Dygas 1998]
- GSSG (67% residual activity at 1 mM); Arabidopsis thaliana [Tommasini 1998]
- NH4Cl (87.9% residual activity at 5 mM); Saccharomyces cerevisiae [Klein 2002]
- trans-4-hydroxy-2-nonenal (non-competitive inhibition with respect to S-(2,4-dinitrophenyl)glutathione); Homo sapiens [Dygas 1998]
- vanadate (33.7% residual activity at 1 mM); Saccharomyces cerevisiae [Klein 2002]
- vanadate (6% residual activity at 1 mM); Arabidopsis thaliana [Tommasini 1998]

Ki:
- 0.0002 mM for glutathione-[trans-4-hydroxy-2-nonenal] (at pH 7.4 ad 37°C); Homo sapiens [Dygas 1998]
- 0.22 mM for trans-4-hydroxy-2-nonenal (at pH 7.4 ad 37°C); Homo sapiens [Dygas 1998]

Function:
- evolution (the enzyme belongs to the ABC cassette superfamily); Salmonella enterica subsp. enterica serovar Typhimurium [Wang 2017]
- metabolism (enzyme GsiA can interact with the transmembrane proteins GsiC and GsiD. GsiA does not interact with GsiB); Salmonella enterica subsp. enterica serovar Typhimurium [Wang 2017]
- metabolism (the enzyme mediates vacuolar sequestration of glutathione conjugates); Saccharomyces cerevisiae [Klein 2002]
- physiological function (glutathione is the most important antioxidant in cell and plays a plethora of cellular roles. Salmonella enterica can synthesize glutathione. However, there is a glutathione import like system in Salmonella enterica, and GsiA is the ATP binding protein of glutathione importer); Salmonella enterica subsp. enterica serovar Typhimurium [Wang 2017]
- physiological function (the enzyme plays a role in vacuolar detoxification); Saccharomyces cerevisiae [Klein 2002]

Expression:
- up-regulated (enzyme levels are strongly (more than 5fold) elevated in early stationary phase); Saccharomyces cerevisiae [Klein 2002]
- up-regulated (gene expression gradually increases with the progression of seed development); Cicer arietinum [Basu 2019]

Localisation:
- membrane; Homo sapiens [Dygas 1998]
- membrane (integral membrane protein); Escherichia coli [Moussatova 2008]
- mitochondrion; Saccharomyces cerevisiae [Srinivasan 2014]
- periplasm; Salmonella enterica subsp. enterica serovar Typhimurium [Wang 2017]
- vacuolar membrane; Saccharomyces cerevisiae [Klein 2002]
- vacuole; Cicer arietinum [Basu 2019]

Source tissue:
- cotyledon; Cicer arietinum [Basu 2019]
- erythrocyte; Homo sapiens [Dygas 1998]
- leaf; Arabidopsis thaliana [Tommasini 1998]
- placenta; Homo sapiens [Vaidya 2011]
- root; Arabidopsis thaliana [Tommasini 1998]
- seed; Cicer arietinum [Basu 2019]
- shoot; Arabidopsis thaliana [Tommasini 1998]

Subunits:
- dimer (active form of GsiA); Salmonella enterica subsp. enterica serovar Typhimurium [Wang 2017]

Molecular weight:
- 150000 Da (gel filtration); Saccharomyces cerevisiae [Klein 2002]

pH optimum:
- 8 (ATPase activity, recombinant enzyme); Salmonella enterica subsp. enterica serovar Typhimurium [Wang 2017]

pH range:
- 6-10 (over 60% of maximal activity within this range); Salmonella enterica subsp. enterica serovar Typhimurium [Wang 2017]

Temperature optimum:
- 30 °C (ATPase activity, recombinant enzyme); Salmonella enterica subsp. enterica serovar Typhimurium [Wang 2017]

Temperature range:
- 5-60 °C (over 20% of maximal activity within this range); Salmonella enterica subsp. enterica serovar Typhimurium [Wang 2017]

pH stability:
- 7 (purified recombinant enzyme, 30°C, 72% activity remaining after 20 min); Salmonella enterica subsp. enterica serovar Typhimurium [Wang 2017]
- 8 (purified recombinant enzyme, 30°C, 65% activity remaining after 10 min); Salmonella enterica subsp. enterica serovar Typhimurium [Wang 2017]
- 8 (purified recombinant enzyme, 30°C, 75% activity remaining after 40 min); Salmonella enterica subsp. enterica serovar Typhimurium [Wang 2017]

Thermal stability:
- 20 °C (purified recombinant enzyme, pH 8.0, loss of 15% activity within 60 min); Salmonella enterica subsp. enterica serovar Typhimurium [Wang 2017]
- 30 °C (purified recombinant enzyme, pH 8.0, loss of 35% activity within 60 min); Salmonella enterica subsp. enterica serovar Typhimurium [Wang 2017]
- 40 °C (purified recombinant enzyme, pH 8.0, loss of 55% activity within 60 min); Salmonella enterica subsp. enterica serovar Typhimurium [Wang 2017]

Crystal structure:
- free and glutathione-bound enzyme; Saccharomyces cerevisiae [Srinivasan 2014]

Cloning:
- expressed in a cadmium-sensitive yeast mutant (DTY168) that also lacks glutathione-conjugate transport activity; Arabidopsis thaliana [Tommasini 1998]
- gene gsiA, recombinant expression of N-terminally His6-MBP-tagged enzyme in Escherichia coli strain BL21(DE3), subcloning in Escherichia coli strain DH5alpha; Salmonella enterica subsp. enterica serovar Typhimurium [Wang 2017]

Purification:
- recombinant His-MBP-tagged enzyme from Escherichia coli strain BL21(DE3) by nickel affinity and amylose affinity chromatography, cleavage fo the MBP tag by TEV protease, followed by gel filtration; Salmonella enterica subsp. enterica serovar Typhimurium [Wang 2017]

Names used:
- ABCC3(6); Cicer arietinum [Basu 2019]
- ABCC3-type transporter; Cicer arietinum [Basu 2019]
- ATM1; Saccharomyces cerevisiae [Srinivasan 2014]
- ATPase; Salmonella enterica subsp. enterica serovar Typhimurium [Wang 2017]
- Bpt1p; Saccharomyces cerevisiae [Klein 2002]
- glutathione-conjugate transporter; Arabidopsis thaliana [Tommasini 1998]
- GSI; Escherichia coli [Moussatova 2008]
- GsiA; Salmonella enterica subsp. enterica serovar Typhimurium [Wang 2017]
- MOAT3; Homo sapiens [Dygas 1998]
- MRP-like protein; Arabidopsis thaliana [Tommasini 1998]
- MRP1; Homo sapiens [Vaidya 2011]
- MRP3; Arabidopsis thaliana [Tommasini 1998]
- multidrug resistance associated protein 1; Homo sapiens [Vaidya 2011]
- multispecific organic anion transporting-ATPase; Homo sapiens [Dygas 1998]
- STM0848; Salmonella enterica subsp. enterica serovar Typhimurium [Wang 2017]
- yliA; Escherichia coli [Moussatova 2008]
- yliB; Escherichia coli [Moussatova 2008]
- yliC; Escherichia coli [Moussatova 2008]
- yliD; Escherichia coli [Moussatova 2008]

References:
[Vaidya 2011] Vaidya, S.; Walsh, S.; Gerk, P. Application of human placental villous tissue explants to study ABC transporter mediated efflux of 2,4-dinitrophenyl-S-glutathione (2011), Curr. Pharm. Biotechnol., 12, 814-823 .
[Dygas 1998] Dygas, A.; Makowski, P.; Pikula, S. Is the glutathione conjugate of trans-4-hydroxy-2-nonenal transported by the multispecific organic anion transporting-ATPase of human erythrocytes? (1998), Acta Biochim. Pol., 45, 59-65 .
[Moussatova 2008] Moussatova, A.; Kandt, C.; O'Mara, M.; Tieleman, D. ATP-binding cassette transporters in Escherichia coli (2008), Biochim. Biophys. Acta, 1778, 1757-1771 .
[Klein 2002] Klein, M.; Mamnun, Y.M.; Eggmann, T.; Schueller, C.; Wolfger, H.; Martinoia, E.; Kuchler, K. The ATP-binding cassette (ABC) transporter Bpt1p mediates vacuolar sequestration of glutathione conjugates in yeast (2002), FEBS Lett., 520, 63-67 .
[Tommasini 1998] Tommasini, R.; Vogt, E.; Fromenteau, M.; Hoertensteiner, S.; Matile, P.; Amrhein, N.; Martinoia, E. An ABC-transporter of Arabidopsis thaliana has both glutathione-conjugate and chlorophyll catabolite transport activity (1998), Plant J., 13, 773-780 .
[Basu 2019] Basu, U.; Upadhyaya, H.D.; Srivastava, R.; Daware, A.; Malik, N.; Sharma, A.; Bajaj, D.; Narnoliya, L.; Thakro, V.; Kujur, A.; Tripathi, S.; Bharadwaj, C.; Hegde, V.S.; Pandey, A.K.; Singh, A.K.; Tyagi, A.K.; Parida, S.K. ABC transporter-mediated transport of glutathione conjugates enhances seed yield and quality in chickpea (2019), Plant Physiol., 180, 253-275 .
[Srinivasan 2014] Srinivasan, V.; Pierik, A.J.; Lill, R. Crystal structures of nucleotide-free and glutathione-bound mitochondrial ABC transporter Atm1 (2014), Science, 343, 1137-1140 .
[Wang 2017] Wang, Z.; Zhang, M.; Shi, X.; Xiang, Q. Purification and Characterization of an ATPase GsiA from Salmonella enterica (2017), BioMed Res. Int., 2017, 3076091 .